Organism: Arabidopsis thaliana
Source: AraCyc 15.0

Reactions in order:
1. a ceramide + H2O => a sphingoid base + a fatty acid (EC 3.5.1.23)
   enzyme: ceramidase, encoded by AT5G58980.1, AT2G38010.2, AT1G07380.2; evidence: computational
2. a sphingoid base + ATP => a sphingoid 1-phosphate + ADP + H+ (EC 2.7.1.91)
   enzyme: AT4G21534, encoded by AT4G21534.1; evidence: computational
   enzyme: sphingoid base kinase, encoded by AT4G21540.1; evidence: experimental, PMID 18557834
3. a sphingoid 1-phosphate => O-phosphoethanolamine + an aldehyde
   enzyme: sphingoid 1-phosphate lyase, encoded by AT1G27980.1; evidence: experimental, PMID 17635905

Genes (6): AT5G58980, AT2G38010, AT1G07380, SPHK2, SPHK1, DPL1

The pathway described above is: ceramide degradation

Identifier: PWY-6483
Pathway class: Fatty Acid and Lipid Degradation
Evidence: experimental
References: PMID 20028469, 18547394, 17635905

Summary:
General Background

Sphingolipids are ubiquitous cell components present in eukaryotes and bacteria. A sphingolipid molecule is typically composed of a long-chain base (LCB, also known as sphingoid base), an amide linked fatty acyl chain, and a polar head. Ceramides (without a polar head group), glycosylceramides, and glycosylinositolphosphoceramides (GIPCs) are the predominant plant sphingolipids. Sphingomyelin, with phosphocholine as the polar head group, is the major sphingolipid in animals. Yeast contains predominantly inositolphosphoceramides (reviewed in [PMID 20028469].

Some physiological roles of sphingolipids have been determined. Ceramides have been well known as inducers of programmed cell death in animal cells, and the same role was evidenced in plants (reviewed in [PMID 20028469]). In plants, GIPCs are involved in maintaining Golgi and ER integrity, in symbiosis, and function as GPI anchors for proteins (reviewed in [PMID 20028469]). Glycosylsphingolipids play roles in increasing plasma membrane stability, reducing ion permeability and pathogenesis. They were also implicated in chilling and freezing tolerance, as well as drought tolerance in plants (reviewed in [PMID 20028469]). Free LCBs (sphingoids) and phosphorylated LCBs (LCB-Ps, sphingoid 1-phosphates) were implicated as mediators of cellular responses. Like ceramides, LCBs were shown to promote programmed cell death in mammalian and plant cells. LCB-Ps were shown to be signaling intermediates in various cellular responses such as proliferation, differentiation, and cytoskeleton organization (reviewed in [PMID 20028469]). 

About This Pathway

Ceramides are degraded by ceramidases. Ceramidases hydrolyze the N-acyl linkage between the long chain bases and the fatty acyl moieties. Ceramidases have been well characterized from human, yeast and a number of other organisms. The only characterized plant ceramidase is a rice ceramidase which however did not act with any of the predominant plant ceramides in vitro [PMID 18547394]. Expressing the rice ceramidase in a yeast mutant increased the yeast endogenous phytoceramide level, which indicated a reverse ceramidase activity of the rice enzyme. The in planta role of this plant ceramidase is unclear. Free long chain bases liberated from ceramides are further degraded into corresponding aldehydes and a phosphorylethanolamine via the intermediate long chain base 1-phosphates.
